Water Pollutants, Chemical
Anguilla anguilla, Comparative Toxicogenomics Database, MeSH D014874

Water Pollutants, Chemical results in increased expression of mRNA:
- CYP3A (PMID 23009661)
